# shaggy-related protein kinase
KEGG ortholog K27414
Symbol: ASK2_8
EC: 2.7.11.1

[Functional classification]
* KEGG Orthology (KO) > Brite Hierarchies > Protein families: metabolism > Protein kinases
* Enzymes > 2. Transferases > 2.7  Transferring phosphorus-containing groups > 2.7.11  Protein-serine/threonine kinases > 2.7.11.1  non-specific serine/threonine protein kinase
* Protein kinases > Serine/threonine kinases: CMGC group > GSK family [OT]

[Genes in model organisms]
* Arabidopsis thaliana (thale cress): AT3G61160, SK32
* Oryza sativa japonica (Japanese rice): 4349147

[References]
* Yoo MJ et al. Phylogenetic diversification of glycogen synthase kinase 3/SHAGGY-like kinase genes in plants. BMC Plant Biol 6:3 (2006) doi:10.1186/1471-2229-6-3
* Garagounis C et al. Lotus SHAGGY-like kinase 1 is required to suppress nodulation in Lotus japonicus. Plant J 98:228-242 (2019) doi:10.1111/tpj.14207
